(3E)-4,8-dimethylnona-1,3,7-triene biosynthesis II

Organism: Arabidopsis thaliana
Source: AraCyc PMN 17

Reaction steps:
1. (3S)-2,3-epoxy-2,3-dihydrosqualene + H2O => arabidiol (EC 4.2.1.124; RXN-9684)
   enzyme: arabidiol synthase, encoded by AT4G15340; evidence: PMID 11247608, 16774269, 17474751. Note: Arabidiol synthase is a member of the oxidosqualene cyclase (OSC) family of enzymes. Although it was originally named PEN1 based on sequence similarity to pentacyclic triterpene synthases [PMID 11247608], this enzyme catalyzes the formation of a tricyclic terpene [PMID 16774269, 17474751] when it is over-expressed in yeast or tested in vitro. This enzyme is the first reported example of a triterpene synthase that forms a single product with a water molecule as the source of a hydroxyl group [PMID 16774269]. Arabidiol synthase also produces some minor products in vitro and in yeast, including 14-epithalianol, an epimer of thalianol [PMID 17474751].
2. arabidiol + dioxygen + a reduced [NADPH-hemoprotein reductase] => 14-apo-arabidiol + an oxidized [NADPH-hemoprotein reductase] + H2O + (3E)-4,8-dimethylnona-1,3,7-triene (EC 1.14.19; RXN-19692)
   enzyme: enzyme, encoded by AT3G32047, AT3G20090, AT5G42580, AT4G15360, AT2G14100, AT1G28430, AT3G20110, AT4G15330, AT3G20130

Genes (10): PEN1, AT3G32047, CYP705A18, CYP705A12, CYP705A3, CYP705A13, CYP705A24, CYP705A20, CYP705A1, CYP705A22

Identifier: PWY-6007
Pathway class: (3E)-4,8-dimethylnona-1,3,7-triene biosynthesis
Linked pathways: (3S)-2,3-epoxy-2,3-dihydrosqualene -> epoxysqualene biosynthesis
References: PMID 16774269, 17474751, 25724638

Summary:
Supporting evidence for this pathway in Arabidopsis thaliana col: Enzyme(s) that catalyzes one or more of the key reactions in this pathway were predicted in Arabidopsis thaliana col. Summary from MetaCyc: General Background The two acyclic homoterpenes (3E)-4,8-dimethylnona-1,3,7-triene (DMNT) and (3E,7E)-4,8,12-trimethyltrideca-1,3,7,11-tetraene (TMTT) are widespread constituents of flower fragrances. These homoterpenes are released from the foliage of many plant species following herbivore damage, and are part of the arsenal used in plant tritrophic 'indirect defense', which uses the volatile compounds to attract predators of the herbivores and help them locate their prey so that they do less damage to the host plants [PMID 10517823, 16723271]. About This Pathway (3E)-4,8-dimethylnona-1,3,7-triene is known to be produced from (2E,6E)-farnesyl pyrophosphate as described in the pathway (3E)-4,8-dimethylnona-1,3,7-triene biosynthesis I. However, an unexpected second route for its production has been discovered. In this route, whic occurs in roots, the compound is produced from the C30 triterpene diol arabidiol by the action of a cytochrome P450 monooxygenase encoded by the AT4G15330 gene [PMID 25724638]. The AT4G15330 gene clusters with the arabidiol synthase gene AT4G15340, and both genes are coexpressed constitutively in the root stele and meristematic tissue [PMID 25724638].
